PHF10 (PHD finger protein 10)
Signalling relations curated in SPIKE. Organism: Homo sapiens.

Interacts with: UNC119 (IP) [PMID 16169070]; L3MBTL2 (IP) [PMID 16189514]; SETDB1 (IP) [PMID 16169070]; CELSR2 (IP) [PMID 16169070]; APLP1 (IP) [PMID 16169070]; UTP14A (IP) [PMID 16169070]